Pathway figure: Damage-Associated Molecular Patterns As Double-Edged Swords in Sepsis
Paper: Damage-Associated Molecular Patterns As Double-Edged Swords in Sepsis. Mian Zhou, et al. Antioxid Redox Signal.  November 20, 2021;35(15):1308-1323. PMC8817718, F4
Automatic matches of the figure's words to Homo sapiens gene names (unchecked): CXCL10, CXCL11, CXCL12, CXCL13, CXCL14, CXCL9, PF4, CXCL1, CXCL2, CXCL3, CXCL5, CXCL6, CXCL8, PPBP, WDTC1, MPEG1, NLRP3, IL13, PRKAR1A, PRKAR1B, PRKAR2A, PRKAR2B, PRKACA, PRKACB, PRKACG, GPR162, NFKB1

Caption: eATP in sepsis. eATP released from injured or dead cells acts as a DAMP to initiate the immune response. eATP can be dephosphorylated into ADP, AMP, and adenosine by enzymes. eATP mediates an inflammatory response via the purinergic receptors, mainly P2 receptors, to activate NLRP3 inflammasome and produce proinflammatory cytokines and chemokines. Extracellular adenosine accumulates via the breakdown of ATP. The immune-suppressive effect of adenosine is regulated by adenosine A2 receptors. A2 adenosine receptors signal predominantly via the adenylate cyclase-cAMP-PKA canonical pathway to inhibit the expression of proinflammatory mediators through downregulating the NF-κB-dependent pathway. ATP, adenosine triphosphate; eATP, extracellular ATP; NLRP3, nucleotide-binding domain-like receptor (NLR) family pyrin domain containing 3, PKA, protein kinase A. Color images are available online.
